Reaction: O-antigen bound to core oligosaccharide lipid A (Synechococcus elongatus 7942) (MNXM1092727) + H2O (WATER) = Inner core oligosaccharide lipid A (Synechococcus elongatus 7942) (MNXM1093226) + O-antigen oligosaccharide (Synechococcus elongatus 7942) (MNXM1093457)
Not balanced or not checked.
Compounds:
- O-antigen bound to core oligosaccharide lipid A (Synechococcus elongatus 7942) (MNXM1092727; biggM:colipacy)
- H2O (WATER; mnx:WATER), H2O, charge 0, SMILES [H]O[H]
- Inner core oligosaccharide lipid A (Synechococcus elongatus 7942) (MNXM1093226; biggM:icolipacy)
- O-antigen oligosaccharide (Synechococcus elongatus 7942) (MNXM1093457; biggM:oanticy)

The same reaction in each source database:
- BiGG: H2O H2O + O-antigen bound to core oligosaccharide lipid A (Synechococcus elongatus 7942) = Inner core oligosaccharide lipid A (Synechococcus elongatus 7942) + O-antigen oligosaccharide (Synechococcus elongatus 7942)

Names: O-antigen ligation (periplasm)

Source identifiers: BiGG OANTILpp
MetaNetX MNXR160141
